Regulon: ZraR regulon
Species: Desulfovibrio magneticus RS-1
Database: RegPrecise 3
Biological process: Zinc homeostasis
Effector: Zinc ion, (Zn2+)
Regulator family: Fis
Regulator locus tag: DMR_19630
Regulog: ZraR - Desulfovibrionales
Regulator type: Transcription factor
Regulation mode: activator
Size: 2 genes in 1 operons
Method: comparative genomics reconstruction; positions are relative to the first gene's start codon

Regulated operons:
- zraS-zraR. Site: TGTATAGAATGTATGCA at -19 (score 4.1). Genes: zraS (DMR_19620): Sensor protein of zinc sigma-54-dependent two-component system; zraR (DMR_19630): two component, sigma54 specific, transcriptional regulator, Fis family.
